SynGO synapse annotation of Mdga2
GO-CAM causal activity model. Organism: Rattus norvegicus.
Rationale: Figure 2: STORM imaging showed MDGA2 (the endogenous protein was replaced by recombinant tagged counterparts) co-localizes with Homer1c in cultured rat hippocampal neurons at DIV10 and DIV14. Related supplementary figures show validation of shRNA and rescue MDGA constructs in neuronal cultures. Authors note that "AP-MDGA1 and AP-MDGA2 displayed a fairly uniform distribution at DIV 10 and 14, filling the whole dendritic shaft without specific accumulation at synapses, similarly to the negative control GFP-GPI (Figure 2A and C)". MDGAs are GPI-anchored membrane molecules, hence "anchored component of ... membrane" term was selected.. Experimental description: result section; "We then examined the sub-cellular surface distribution of endogenous MDGA1 in dissociated rat hippocampal cultures at different developmental stages (DIV 7, 14, 21), by performing live staining of neurons with MDGA1 antiserum before fixation and counter immuno-labelling of either MAP-2 as a dendritic marker, excitatory pre- and post-synaptic proteins VGLUT1 and PSD-95, or inhibitory pre- and post-synaptic markers VGAT and gephyrin, respectively (Figure 1F, I)." -->> following result section and M&M, the same culture setup was used for STORM imaging in Figure 2 antibody: for STORM, the endogenous MDGA2 was replaced by a tagged protein "AP-MDGA2" "DNA constructs Rat V5-MDGA1, V5-MDGA2, HA-MDGA1, HA-MDGA2, shMDGA1, shMORB (shCTRL), sh-RNA resistant HA-MDGA1 (rescue) constructs as described previously (Elegheert et al., 2017; Pettem et al., 2013) were kind gifts from A.M. Craig (University of British Columbia, Vancouver, OR). Mouse AP-tagged NLGN1, biotin ligase (BirAER), shMDGA2, and mApple-V5-MDGA2 rescue plasmids (Loh et al., 2016) were gifts from A. Ting (Stanford University, CA). AP-MDGA1 and AP-MDGA2 were generated by replacing the V5 tag of the V5-MDGA1 and V5-MDGA2 constructs, respectively, by the 15 amino acids AP tag (5'-GGCCTGAACGATATCTTCGAGGCCCAGAAGATCGAGTGGCACGAG-3') using the HD-In-Fusion kit (Takara). The linker 5'-GGAGGATCAGGAGGATCA-3' was added after the AP tag. AP-MDGA1 and AP-MDGA2 rescue constructs were generated by inserting the mutations responsible for the resistance to the respective shRNAs obtained from HA-MDGA1 and mApple-V5-MDGA2 rescue constructs, respectively, using the HD-In-Fusion kit. HA-MDGA2 rescue was created by replacing the AP tag from the AP-MGDA2 rescue construct by the HA tag using the HD-In-Fusion kit."

Annotated activities:
1. activity of Mdga2 [RNAi, cell-based assay, confocal microscopy, knockout, super-resolution microscopy: PMID 35532105]
   occurs in: postsynaptic density membrane (part of glutamatergic synapse (part of hippocampal formation)) [PMID 35532105]

Gene products: Mdga2